Automatic matches of the figure's words to Homo sapiens gene names (unchecked): EPO, JAK2, GRB2, PDK1, PDK2, EGR1, BDNF, SOCS3, GSK3B, FOXO1

Caption: The leptin receptor shares several signaling cascades with other receptors found in the brain. Here the pathways are shown along with known and possible sites of crosstalk between them. Both the leptin and erythropoietin (EPO) receptors become functional dimers upon ligand binding, allowing their associated JAK proteins to undergo activation and autophosphorylation (P). Insulin receptors form a larger heterotetramer of α and β subunits, which undergoes insulin-induced autophosphorylation. For leptin, the second messenger kinase JAK2 contributes to several different cascades. One of its major actions is to phosphorylate the three tyrosine residues on the ObRb intracytoplasmic loop. The Y1138 residue will recruit STAT3 monomers, aiding in STAT3 activation by increasing the rate of phosphorylation and dimerization by JAK2. The phosphorylation of Y985 instead recruits SHP2 (also phosphorylated by JAK2), binds and activates GRB2. Activation of the SHP2/GRB2 complex will then activate the MEK/ERK signaling pathway, a pathway shared by all three receptor cascades shown above. One interesting consequence of activation of this particular pathway that we have demonstrated includes the leptin/ERK-dependent stimulation of BDNF production, which occurs via phosphorylation of the transcription factor CREB. JAK2 also directly activates two molecules, STAT3 and (to a smaller degree) GRB2 by phosphorylation and association with SHP2. STAT3 dimerization allows it to translocate to the nucleus and affect the transcription of a number of factors that mediate neuronal activity, survival and a negative feedback loop on JAK2 activity via socs3. Leptin also has a significant and more direct crosstalk with the insulin receptor via JAK2 mediated activation of IRS1,2 and Y1077 interaction with IRS4. Insulin receptor signaling depends on these molecules to activate effector cascades, including MEK/ERK via GRB2 and PI3-K. Subsequent signaling by these cascades induce the prosurvival factor AKT/PKB and, further downstream, the inhibition of GSK-3β and transcriptional control via FOXO1, which is involved in modulation of gluconeogenic responses. Erythropoietin-mediated activation of JAK2 activates both the MEK/ERK pathways shared by leptin and insulin, and activates STAT5 to alter transcription. There is some evidence from cell lines (see text) that insulin can activate STAT5 in addition to STAT3. Although not shown to occur in bona fide neurons, the ability of JAK2 to signal via other common substrates might represent another avenue of crosstalk between leptin, erythropoietin and other neurotrophic factors.Abbreviations and terms used: Akt/PKB: AKT kinase/protein kinase B; CREB: cAMP response element-binding; ERK: extracellular signal-regulated kinase; FOXO1: forkhead transcription factor; GRB2: Growth factor receptor-bound protein 2; GSK-3β: Glycogen Synthase Kinase-3β; IRS: insulin receptor substrate; JAK: janus tyrosine kinase; PI3-K: phosphatidylinositol 3-kinase; MEK: mitogen-activated protein kinase kinase; PDK1,2: pyruvate dehydrogenase kinase 1,2; SHP2: SH2 domain-containing protein-tyrosine phosphatase PTPN11; STAT: signal transducer and activators of transcription. The initial phosphorylation events are indicated (circled “P”), while further downstream events are depicted as activating (black arrows) or inhibiting (dashed grey lines) the pathway. The large, black dotted arrows denote crosstalk between the leptin, insulin and erythropoietin receptor cascades. Additionally, the signaling elements with dual coloration further identify the shared pathways.
Paper: Leptin Neuroprotection in the Central Nervous System: Mechanisms and Therapeutic Potentials. Armando P. Signore, et al. J Neurochem. ;106(5):1977-1990. PMC2634657, F2
Pathway figure: Leptin Neuroprotection in the Central Nervous System: Mechanisms and Therapeutic Potentials
